Methionine Biosynthesis is Essential for Infection in the Rice Blast Fungus Magnaporthe oryzae
Methionine Biosynthesis is Essential for Infection in the Rice Blast Fungus Magnaporthe oryzae . Marie Emmanuelle Saint-Macary, et al. PLoS One. 2015;10(4):e0111108. PMC4391826, Fig 1

Genes encoding enzymes from the transsulfuration pathway (cysteine to methionine, CGS1, CBL1), the reverse transsulfuration pathway (homocysteine to cysteine, CBS1 and CGL1), the sulphydrylation pathway (HSAT1, HCS1), the methyl cycle (MET6, SAM1, SAHH1) and the glutathione biosynthesis pathway (GSH1, GSH2) were identified in Magnaporthe oryzae (v7) genome by similarity to known fungal genes. Proteins were designated as: Cgs1, Cystathionine γ-synthase (MGG_03583.7: met1-); Cbl1, Cystathionine β-lyase (MGG_07074.7: str3-); Cbs1, Cystathionine β-synthase (MGG_07384.7); Cgl1, Cystathionine γ-lyase (MGG_10380.7); Hcs1, Homocysteine synthase (MGG_07195.7); Hsat1, Homoserine acetyltransferase (MGG_01469.7); Met6, Methionine synthase (MGG_06712.7); Mthfr1, methylenetetrahydrofolate reductase (MGG_01728.7: met13-); Sahh1, reversible S-adenosylhomocysteine hydrolase (MGG_05155.7); Sam1, S-adenosylmethionine synthetase (MGG_00383.7); Gsh1, γ-Glutamylcysteine synthetase (MGG_07317.7); Gsh2, Glutathione synthetase (MGG_06454.7). Abbreviations: CH2 = THF, methylene tetrahydrofolate; CH3-TriGluTHF, methyl tetrahydrofolate tri-glutamate; dSAM, desoxyribosyl-SAM; MTA, methylthioadenosine; R, compound to be methylated; R-CH3, methylated compound; SAM, S-adenosylmethionine; SAH, S-adenosylhomocysteine; SAM, S-adenosylmethionine; S2-, sulphur; SO42-, sulphate; THF, tetrahydrofolate. Known fungal mutants are highlighted by grey boxes. Met6 is highlighted by a black box.

Text mining of the figure suggests these Homo sapiens genes: MSRB2, ACSM3, GSX1, GZMM, GSX2, GZMB
